Ppp2ca: innate immunity interactions
Curated in InnateDB. Organism: Mus musculus.

- 2010001M09Rik interacts with Ppp2ca (physical association). pull down, fibroblast, embryonic fibroblast cell line, PMID 17163575
- Axin1 interacts with Ppp2ca (physical association). pull down, fibroblast, embryonic fibroblast cell line, PMID 17163575; affinity chromatography technology, PMID 9920888
- Bbs7 interacts with Ppp2ca (physical association). pull down, fibroblast, embryonic fibroblast cell line, PMID 17163575
- Camk4 interacts with Ppp2ca (physical association). pull down, fibroblast, embryonic fibroblast cell line, PMID 17163575
- Complex of 3 interactors (physical association). coimmunoprecipitation, macrophage, ascites, PMID 20100830
- Complex of 3 interactors (physical interaction). anti bait coimmunoprecipitation, fibroblast, PMID 12932319
- Complex of 4 interactors (physical interaction). anti bait coimmunoprecipitation, fibroblast, PMID 12932319
- Cpeb4 interacts with Ppp2ca (physical association). pull down, fibroblast, embryonic fibroblast cell line, PMID 17163575
- Dnm2 interacts with Ppp2ca (physical association). pull down, fibroblast, embryonic fibroblast cell line, PMID 17163575
- Fam184b interacts with Ppp2ca (physical association). pull down, fibroblast, embryonic fibroblast cell line, PMID 17163575
- Hebp2 interacts with Ppp2ca (physical association). pull down, fibroblast, embryonic fibroblast cell line, PMID 17163575
- Hnrnpl interacts with Ppp2ca (physical association). pull down, fibroblast, embryonic fibroblast cell line, PMID 17163575
- Impg2 interacts with Ppp2ca (physical association). pull down, fibroblast, embryonic fibroblast cell line, PMID 17163575
- Map3k2 interacts with Ppp2ca (physical association). pull down, fibroblast, embryonic fibroblast cell line, PMID 17163575
- Mrps9 interacts with Ppp2ca (physical association). pull down, fibroblast, embryonic fibroblast cell line, PMID 17163575
- NME2 interacts with Ppp2ca (physical association). coimmunoprecipitation, fibroblast, embryonic fibroblast cell line, PMID 17163575; pull down, fibroblast, embryonic fibroblast cell line, PMID 17163575
- Pdxk interacts with Ppp2ca (physical association). pull down, fibroblast, embryonic fibroblast cell line, PMID 17163575
- Ppp2ca interacts with Abl2 (physical association). pull down, fibroblast, embryonic fibroblast cell line, PMID 17163575
- Ppp2ca interacts with Actg1 (physical association). pull down, fibroblast, embryonic fibroblast cell line, PMID 17163575
- Ppp2ca interacts with Dpt (physical association). pull down, fibroblast, embryonic fibroblast cell line, PMID 17163575
- Ppp2ca interacts with Epha5 (physical association). pull down, fibroblast, embryonic fibroblast cell line, PMID 17163575
- Ppp2ca interacts with Nme2 (physical association). pull down, fibroblast, embryonic fibroblast cell line, PMID 17163575
- Ppp2ca interacts with Nos2 (physical association; Nos2 dna). coimmunoprecipitation, macrophage, ascites, PMID 20100830
- Ppp2ca interacts with Pak1 (physical association). anti bait coimmunoprecipitation, brain, PMID 23063725
- Ppp2ca interacts with Rras (physical association). pull down, fibroblast, embryonic fibroblast cell line, PMID 17163575; coimmunoprecipitation, fibroblast, embryonic fibroblast cell line, PMID 17163575
- Ppp2ca interacts with Sars (physical association). pull down, fibroblast, embryonic fibroblast cell line, PMID 17163575
- Ppp2r4 interacts with Ppp2ca (physical association). anti bait coimmunoprecipitation, brain, PMID 23063725
- RHOB interacts with Ppp2ca (physical association). coimmunoprecipitation, fibroblast, embryonic fibroblast cell line, PMID 17163575
- Rhob interacts with Ppp2ca (physical association). pull down, fibroblast, embryonic fibroblast cell line, PMID 17163575
- Serpina3n interacts with Ppp2ca (physical association). pull down, fibroblast, embryonic fibroblast cell line, PMID 17163575
- Tmem156 interacts with Ppp2ca (physical association). pull down, fibroblast, embryonic fibroblast cell line, PMID 17163575
- Tsc2 interacts with Ppp2ca (physical association). pull down, fibroblast, embryonic fibroblast cell line, PMID 17163575; coimmunoprecipitation, fibroblast, embryonic fibroblast cell line, PMID 17163575
- Vcp interacts with Ppp2ca (physical association). coimmunoprecipitation, macrophage, ascites, PMID 20100830
- Wdr12 interacts with Ppp2ca (physical association). pull down, fibroblast, embryonic fibroblast cell line, PMID 17163575